Lysinuric Protein Intolerance
Source: PathBank, through Pathway Commons. Organism: Homo sapiens.
Genes (36): ATP1A1, ATP1A2, ATP1A3, ATP1A4, ATP1B1, ATP1B2, ATP1B3, CLCNKA, CLIC2, FXYD2, HCN4, SCN5A, SCNN1A, SCNN1B, SCNN1D, SCNN1G, SLC12A1, SLC12A3, SLC12A6, SLC14A2, SLC1A1, SLC22A2, SLC22A6, SLC38A4, SLC3A1, SLC3A2, SLC4A1, SLC6A20, SLC7A5, SLC7A6, SLC7A7, SLC7A8, SLC7A9, SNTA1, SNTB1, SNTB2
Small molecules (11): L-alpha-amino acid; L-cysteine; amino acid; chloride; hydrogencarbonate; organic anion; organic cation; potassium(1+); proline; sodium(1+); urea
These relations were computed from reaction records, so a cited paper may support only one of the underlying steps.

Binary relations derived from the pathway's reactions:
Each of ATP1A1, ATP1A2, ATP1A3, ATP1A4, ATP1B1, ATP1B2, ATP1B3 catalyses a step that precedes the step catalysed by SCN5A, SCNN1A, SCNN1B, SCNN1D, SCNN1G [PMID 1309946, 1325650, 2430951, 2477373, 2559024, 2838329 and 51 more]; SLC12A1 [PMID 2430951, 2477373, 2559024, 2838329, 7629105, 8640224 and 17 more]; SLC12A3 [PMID 2430951, 2477373, 2559024, 2838329, 8528245, 8670281 and 16 more]; SLC12A6 [PMID 2430951, 2477373, 2559024, 2838329, 8663127, 8798450 and 20 more]; SLC1A1 [PMID 2430951, 2477373, 2559024, 2838329, 7521911, 7791878 and 22 more]; SLC38A4 [PMID 1348489, 1376926, 7534987, 8833915, 8954799, 9159180 and 12 more]; SLC3A2 [PMID 1348489, 1376926, 2430951, 2477373, 2559024, 2838329 and 31 more]; SLC6A20 [PMID 2430951, 2477373, 2559024, 2838329, 8798450, 8833915 and 16 more]; SLC7A6 [PMID 2430951, 2477373, 2559024, 2838329, 8798450, 8833915 and 16 more]; SLC7A7 [PMID 2430951, 2477373, 2559024, 2838329, 8798450, 8833915 and 19 more]; SNTA1, SNTB1, SNTB2.
CLCNKA catalyses a step that precedes the step catalysed by SLC12A1 [PMID 1315307, 1321750, 1379744, 1664410, 1849271, 2155780 and 51 more]; SLC12A3 [PMID 1315307, 1321750, 1379744, 1664410, 1849271, 2155780 and 51 more]; SLC6A20.
CLIC2 catalyses a step that precedes the step catalysed by SLC12A1, SLC12A3, SLC6A20.
FXYD2 catalyses a step that precedes the step catalysed by SCN5A, SCNN1A, SCNN1B, SCNN1D, SCNN1G [PMID 1309946, 1325650, 2430951, 2477373, 2559024, 2838329 and 51 more]; SLC12A1 [PMID 2430951, 2477373, 2559024, 2838329, 7629105, 8640224 and 11 more]; SLC12A3 [PMID 2430951, 2477373, 2559024, 2838329, 8528245, 8798450 and 11 more]; SLC12A6 [PMID 2430951, 2477373, 2559024, 2838329, 8663127, 8798450 and 13 more]; SLC1A1 [PMID 2430951, 2477373, 2559024, 2838329, 7521911, 7791878 and 18 more]; SLC38A4, SNTA1, SNTB1, SNTB2; SLC3A2, SLC7A7 [PMID 2430951, 2477373, 2559024, 2838329, 8798450, 8918259 and 13 more]; SLC6A20 [PMID 2430951, 2477373, 2559024, 2838329, 8798450, 8918259 and 9 more]; SLC7A6 [PMID 2430951, 2477373, 2559024, 2838329, 8798450, 8918259 and 9 more].
HCN4 catalyses a step that precedes the step catalysed by SCN5A, SCNN1A, SCNN1B, SCNN1D, SCNN1G, SLC12A3, SLC12A6, SLC1A1, SLC38A4, SLC3A2, SLC6A20, SLC7A6, SLC7A7, SNTA1, SNTB1, SNTB2; SLC12A1 [PMID 7629105, 8640224, 9023774, 9230439, 9355073, 9452476 and 55 more].
Each of SCN5A, SCNN1A, SCNN1B, SCNN1D, SCNN1G catalyses a step that precedes the step catalysed by ATP1A1, ATP1A2, ATP1A3, ATP1A4, ATP1B1, ATP1B2, ATP1B3, FXYD2 [PMID 1309946, 1325650, 2430951, 2477373, 2559024, 2838329 and 51 more]; HCN4.
SLC12A1 catalyses a step that precedes the step catalysed by ATP1A1, ATP1A2, ATP1A3, ATP1A4, ATP1B1, ATP1B2, ATP1B3 [PMID 2430951, 2477373, 2559024, 2838329, 7629105, 8640224 and 15 more]; CLCNKA [PMID 1315307, 1321750, 1379744, 1664410, 1849271, 2155780 and 49 more]; CLIC2; FXYD2 [PMID 2430951, 2477373, 2559024, 2838329, 7629105, 8640224 and 9 more]; HCN4 [PMID 7629105, 8640224, 9023774, 9230439, 9452476, 9831708 and 53 more]; SLC12A6 [PMID 7629105, 8640224, 8663127, 10187864, 10347194, 10600773 and 7 more].
SLC12A3 catalyses a step that precedes the step catalysed by ATP1A1, ATP1A2, ATP1A3, ATP1A4, ATP1B1, ATP1B2, ATP1B3 [PMID 2430951, 2477373, 2559024, 2838329, 8528245, 8670281 and 14 more]; CLCNKA [PMID 1315307, 1321750, 1379744, 1664410, 1849271, 2155780 and 49 more]; CLIC2, HCN4; FXYD2 [PMID 2430951, 2477373, 2559024, 2838329, 8528245, 8798450 and 9 more]; SLC12A6 [PMID 8528245, 8663127, 8670281, 8812482, 10187864, 10347194 and 7 more].
SLC12A6 catalyses a step that precedes the step catalysed by ATP1A1, ATP1A2, ATP1A3, ATP1A4, ATP1B1, ATP1B2, ATP1B3 [PMID 2430951, 2477373, 2559024, 2838329, 8663127, 8798450 and 19 more]; FXYD2 [PMID 2430951, 2477373, 2559024, 2838329, 8663127, 8798450 and 12 more]; HCN4; SLC12A1 [PMID 7629105, 8640224, 8663127, 9355073, 9585600, 10187864 and 8 more]; SLC12A3 [PMID 8528245, 8663127, 8670281, 8812482, 10187864, 10347194 and 8 more]; SLC6A20 [PMID 8663127, 10187864, 10347194, 10600773, 12657561, 12739168 and 6 more].
SLC1A1 catalyses a step that precedes the step catalysed by ATP1A1, ATP1A2, ATP1A3, ATP1A4, ATP1B1, ATP1B2, ATP1B3 [PMID 2430951, 2477373, 2559024, 2838329, 7521911, 7791878 and 19 more]; FXYD2 [PMID 2430951, 2477373, 2559024, 2838329, 7521911, 7791878 and 15 more]; HCN4.
SLC38A4 catalyses a step that precedes the step catalysed by ATP1A1, ATP1A2, ATP1A3, ATP1A4, ATP1B1, ATP1B2, ATP1B3 [PMID 1348489, 1376926, 7534987, 8833915, 8954799, 9159180 and 12 more]; FXYD2, HCN4.
SLC3A2 catalyses a step that precedes the step catalysed by ATP1A1, ATP1A2, ATP1A3, ATP1A4, ATP1B1, ATP1B2, ATP1B3 [PMID 1348489, 1376926, 2430951, 2477373, 2559024, 2838329 and 27 more]; FXYD2 [PMID 2430951, 2477373, 2559024, 2838329, 8798450, 8918259 and 9 more]; HCN4.
SLC6A20 catalyses a step that precedes the step catalysed by ATP1A1, ATP1A2, ATP1A3, ATP1A4, ATP1B1, ATP1B2, ATP1B3 [PMID 2430951, 2477373, 2559024, 2838329, 8798450, 8833915 and 15 more]; CLCNKA, CLIC2, HCN4; FXYD2 [PMID 2430951, 2477373, 2559024, 2838329, 8798450, 8918259 and 8 more]; SLC12A6 [PMID 8663127, 10187864, 10347194, 10600773, 12657561, 12739168 and 6 more].
SLC7A6 catalyses a step that precedes the step catalysed by ATP1A1, ATP1A2, ATP1A3, ATP1A4, ATP1B1, ATP1B2, ATP1B3 [PMID 2430951, 2477373, 2559024, 2838329, 8798450, 8833915 and 16 more]; FXYD2 [PMID 2430951, 2477373, 2559024, 2838329, 8798450, 8918259 and 9 more]; HCN4.
SLC7A7 catalyses a step that precedes the step catalysed by ATP1A1, ATP1A2, ATP1A3, ATP1A4, ATP1B1, ATP1B2, ATP1B3 [PMID 2430951, 2477373, 2559024, 2838329, 8798450, 8833915 and 15 more]; FXYD2 [PMID 2430951, 2477373, 2559024, 2838329, 8798450, 8918259 and 9 more]; HCN4.
Each of SNTA1, SNTB1, SNTB2 catalyses a step that precedes the step catalysed by ATP1A1, ATP1A2, ATP1A3, ATP1A4, ATP1B1, ATP1B2, ATP1B3, FXYD2, HCN4.
Each of ATP1A1, ATP1A2, ATP1A3, ATP1A4, ATP1B1, ATP1B2, ATP1B3 controls transport of the chemical sodium(1+) [PMID 2430951, 2477373, 2559024, 2838329, 8798450, 8918259 and 7 more]; potassium(1+) [PMID 2430951, 2477373, 2559024, 2838329, 8798450, 8833915 and 10 more].
CLCNKA controls transport of the chemical chloride [PMID 1315307, 1321750, 1379744, 1664410, 1849271, 2155780 and 47 more].
CLIC2 controls transport of the chemical chloride.
FXYD2 controls transport of the chemical potassium(1+), sodium(1+) [PMID 2430951, 2477373, 2559024, 2838329, 8798450, 8918259 and 7 more].
HCN4 controls transport of the chemical sodium(1+); potassium(1+) [PMID 9023774, 9230439, 9452476, 9831708, 10025409, 10219239 and 51 more].
Each of SCN5A, SCNN1A, SCNN1B, SCNN1D, SCNN1G controls transport of the chemical sodium(1+) [PMID 1309946, 1325650, 7720699, 8626462, 8987816, 9037075 and 38 more].
SLC12A1 controls transport of the chemical chloride, potassium(1+) [PMID 7629105, 8640224, 10617769, 12657561, 12739168]; sodium(1+) [PMID 7629105, 8640224].
SLC12A3 controls transport of the chemical chloride [PMID 8528245, 8670281, 8812482, 12739168]; sodium(1+) [PMID 8528245, 8812482].
SLC12A6 controls transport of the chemical chloride, potassium(1+) [PMID 8663127, 10187864, 10347194, 10600773, 12106695, 12368912 and 3 more].
SLC14A2 controls transport of the chemical urea [PMID 2490366, 7989337, 8063771, 8559252, 8647271, 8806637 and 14 more].
SLC1A1 controls transport of the chemical L-alpha-amino acid; sodium(1+) [PMID 7521911, 7791878, 7859077, 7914198, 9108121, 11242046 and 2 more].
SLC22A2 controls transport of the chemical organic cation.
SLC22A6 controls transport of the chemical organic anion.
SLC38A4 controls transport of the chemical L-alpha-amino acid, sodium(1+).
Each of SLC3A1, SLC7A9 controls transport of the chemical L-cysteine.
SLC3A2 controls transport of the chemical L-alpha-amino acid, amino acid; sodium(1+) [PMID 9878049, 10903140].
SLC4A1 controls transport of the chemical hydrogencarbonate [PMID 2594752, 3015590, 7506871, 7530501, 7683425, 7923606 and 11 more].
SLC6A20 controls transport of the chemical chloride [PMID 15632147, 18195088, 18400692, 19184091, 19657969]; proline; sodium(1+) [PMID 15632147].
Each of SLC7A5, SLC7A8 controls transport of the chemical amino acid.
Each of SLC7A6, SLC7A7 controls transport of the chemical L-alpha-amino acid; sodium(1+) [PMID 9878049, 10903140].
Each of SNTA1, SNTB1, SNTB2 controls transport of the chemical sodium(1+).
Found in complexes with one another: ATP1A1, ATP1A2, ATP1A3, ATP1A4, ATP1B1, ATP1B2, ATP1B3, FXYD2 [PMID 14681455, 18075585, 19542013, 21228272, 25772291, 35803952 and 1 more].
Found in complexes with one another: SLC3A2, SLC7A5 [PMID 9751058, 14681455, 30867591, 33758168].
Found in complexes with one another: SLC3A2, SLC7A6 [PMID 10903140, 11311135, 14681455, 23940088, 36830670].
Found in complexes with one another: SLC3A2, SLC7A7 [PMID 9878049, 11311135, 14681455, 23940088, 36830670].
Found in complexes with one another: SLC3A2, SLC7A8 [PMID 11507094, 14681455, 33758168, 36310334].
Found in complexes with one another: SCNN1A, SCNN1B, SCNN1D, SCNN1G [PMID 7499195, 12136275, 14681455, 15821171, 16423824, 21775436 and 1 more].
Found in complexes with one another: SLC3A1, SLC7A9 [PMID 14681455, 32494597, 32817565].